A drug

## Properties
Type: Peptide Monoclonal antibody
Sequence: (Heavy chain) EVQLVESGGG LVQPGGSLRL SCAASGFTFS RYWMSWVRQA PGKGLEWVAN IKQDGSEKYY VDSVKGRFTI SRDNAKNSLY LQMNSLRAED TAVYYCAREG GWFGELAFDY WGQGTLVTVS SASTKGPSVF PLAPSSKSTS GGTAALGCLV KDYFPEPVTV SWNSGALTSG VHTFPAVLQS SGLYSLSSVV TVPSSSLGTQ TYICNVNHKP SNTKVDKRVE PKSCDKTHTC PPCPAPEFEG GPSVFLFPPK PKDTLMISRT PEVTCVVVDV SHEDPEVKFN WYVDGVEVHN AKTKPREEQY NSTYRVVSVL TVLHQDWLNG KEYKCKVSNK ALPASIEKTI SKAKGQPREP QVYTLPPSRE EMTKNQVSLT CLVKGFYPSD IAVEWESNGQ PENNYKTTPP VLDSDGSFFL YSKLTVDKSR WQQGNVFSCS VMHEALHNHY TQKSLSLSPG K (Light chain) EIVLTQSPGT LSLSPGERAT LSCRASQRVS SSYLAWYQQK PGQAPRLLIY DASSRATGIP DRFSGSGSGT DFTLTISRLE PEDFAVYYCQ QYGSLPWTFG QGTKVEIKRT VAAPSVFIFP PSDEQLKSGT ASVVCLLNNF YPREAKVQWK VDNALQSGNS QESVTEQDSK DSTYSLSSTL TLSKADYEKH KVYACEVTHQ GLSSPVTKSF NRGEC (Disulfide bridge: H22-H96, H148-H204, H224-L215, H230-H'230, H233-H'233, H265-H325, H371-H429, H'22-H'96, H'148-H'204, H'224-L'-225, H'265-H'325, H'371-H'429, L23-L89, L135-L195, L'23-L'89, L'135-L'195)

## Efficacy
Antineoplastic, Anti-PD-L1 antibody

## Diseases
Non-small cell lung cancer
Small cell lung cancer
Biliary tract cancers
Hepatocellular carcinoma

## Targets
PDL1 (CD274)

## Pathways of the targets
Cell adhesion molecule (CAM) interaction (hsa04514)
PD-L1 expression and PD-1 checkpoint pathway in cancer (hsa05235)

## Class
Antineoplastic
DG02938  Immune checkpoint inhibitor

The drug described above: Durvalumab (USAN/INN)
KEGG drug D10808
Also called: Durvalumab (genetical recombination) (JAN); Imfinzi (TN)

## Classification
Anatomical Therapeutic Chemical (ATC) classification > L ANTINEOPLASTIC AND IMMUNOMODULATING AGENTS > L01 ANTINEOPLASTIC AGENTS > L01F MONOCLONAL ANTIBODIES AND ANTIBODY DRUG CONJUGATES > L01FF PD-1/PD-L1 (Programmed cell death protein 1/death ligand 1) inhibitors > L01FF03 Durvalumab
USP drug classification > Antineoplastics > Monoclonal Antibody/Antibody-Drug Conjugate > Anti-PD1 Antibodies > Durvalumab
Therapeutic category of drugs in Japan > 4  Agents affecting cellular function > 42  Antineoplastics > 429  Miscellaneous > 4291  Other Antitumors
Drug groups > Antineoplastic > DG02938  Immune checkpoint inhibitor
Drug classes > Antineoplastic > DG02938  Immune checkpoint inhibitor
Target-based classification of drugs > Cell surface molecules and ligands > Other cell surface molecules > Immune checkpoints > PDL1 (CD274)
New drug approvals in the USA [br08319.html] > New molecular entities and new therapeutic biological products
New drug approvals in Europe [br08329.html] > European public assessment reports (EPAR) authorised medicine
New drug approvals in Japan [br08318.html] > Drugs with new active ingredients
New drug approvals in the USA, Europe and Japan [br08328.html] > Approval dates by FDA, EMA and PMDA
Pharmacogenomic biomarkers [br08341.html] > Somatic variations in targeted cancer therapies

## Comment
Therapeutic category: 4291
ATC code: L01FF03
Product: D10808<JP/US>

## Cross-references
CAS: 1428935-60-7
PubChem: 319075068
